Cdh2: innate immunity interactions
Curated in InnateDB. Organism: Mus musculus.

CDH1 interacts with Cdh2 (physical association). pull down, epithelial cell, epidermis, PMID 10502299
Cdh2 physically interacts with Ctnnb1 (physical interaction). coimmunoprecipitation, heart, PMID 17922036; affinity chromatography technology, PMID 15861137; coimmunoprecipitation, PMID 15692570
Cdh2 physically interacts with Ctnnd1 (physical interaction). coimmunoprecipitation, fibroblast, embryonic cell line, PMID 8660921
Cdh2 physically interacts with Xirp1 (physical interaction). coimmunoprecipitation, heart, PMID 17922036
Complex of 3 interactors (physical association). anti bait coimmunoprecipitation, neocortex, PMID 27595133
Ctnnb1 interacts with Cdh2 (physical association). affinity chromatography technology, PMID 15834408; affinity chromatography technology, PMID 12695331; anti bait coimmunoprecipitation, neocortex, PMID 27595133
SHC1 interacts with Cdh2 (physical association). two hybrid, PMID 9153187
SHC1 physically interacts with Cdh2 (physical interaction). pull down, PMID 10502299